Caption: Summary of formaldehyde-induced DNA damage and repair. Endogenous formaldehyde can produce different lesions, such as single-strand (SSB) and double-strand DNA breaks (DSB), DNA-protein crosslinks (DPCs), base lesions, and DNA inter- and intra-strand crosslinks. Specialized DNA repair pathways are activated following formaldehyde-induced DNA damage to safeguard genome stability. Formaldehyde-DNA-induced lesions are repaired by DNA damage response repair pathway (DDR), homologous recombination (HR), nucleotide excision repair (NER), base excision repair (BER) and translesion synthesis (TLS). DPCs are predominantly resolved by DPCs-proteolysis repair systems that involve SPRTN and Wss1/2, the Fanconi complex and the proteasome system.
Paper: Perspectives on formaldehyde dysregulation: Mitochondrial DNA damage and repair in mammalian cells. Cristina A. Nadalutti, et al. DNA Repair (Amst). ;105:103134-103134. PMC9014805, F5
Pathway figure: Perspectives on formaldehyde dysregulation: Mitochondrial DNA damage and repair in mammalian cells
